# SGCZ
Organism: Homo sapiens
Identifier: Q96LD1
Protein name: Zeta-sarcoglycan

Regulation collected from pathway and interaction resources:
1. Binding partners, no direction known: SGCB [HINT, HPRD; PMID 33961781, 12189167]

Intercellular roles and location: adhesion, cell surface, extracellular, intracellular, matrix adhesion, plasma membrane, plasma membrane transmembrane, transmembrane, transmembrane predicted